Goffin2010_L_plantarum_Metabolism (BioModels MODEL1011090000): Citrate Cycle  TCA
Organism: Lactiplantibacillus plantarum
1 reaction and 6 genes.

1. Citrate lyase (CITL), EC 4.1.3.6
   Citrate => Acetate + Oxaloacetate  (cytosol)
   Genes: lp_1093 and lp_1106 and lp_1107 and lp_1108 and lp_1109 and lp_1114